ochratoxin A biosynthesis (MetaCyc pathway; reactions matched in BKMS-react)

-  (EC 1.14.19.M30): ochratoxin B + chloride + dioxygen + FADH2 = ochratoxin A + H2O + FAD
   note: CPD-22715 + Cl- = CPD-22712; natural substrates
   ids: MetaCyc RXN-21095
-  (EC 1.14.14.M56): 7-methylmellein + dioxygen + reduced [NADPH-hemoprotein reductase] = 7-carboxymellein + H2O + oxidized [NADPH-hemoprotein reductase] + H+
   note: natural substrates, generic, protein
   ids: MetaCyc RXN-21097
-  (EC 2.3.1.M91): acetyl-CoA + malonyl-CoA + NADPH + H+ = 7-methylmellein + coenzyme A + CO2 + H2O + NADP+
   note: natural substrates
   ids: MetaCyc RXN-21096
-  (EC 6.3.1.M6): 7-carboxymellein + L-phenylalanine + ATP = ochratoxin B + ADP + phosphate + H+
   note: natural substrates
   ids: MetaCyc RXN-21100
Gene names in square brackets are Swiss-Prot proteins with that EC number.